Target family: Interleukin-1 receptor-associated kinase (IRAK) family
Class: enzyme

Members:
- interleukin 1 receptor associated kinase 1: IRAK1 (interleukin 1 receptor associated kinase 1)
- interleukin 1 receptor associated kinase 2: IRAK2 (interleukin 1 receptor associated kinase 2)
- interleukin 1 receptor associated kinase 3: IRAK3 (interleukin 1 receptor associated kinase 3)
- interleukin 1 receptor associated kinase 4: IRAK4 (interleukin 1 receptor associated kinase 4)